a type I secretion system substrate (cpd48998) in ModelSEED biochemistry

MetaCyc a-type-I-effector-protein

Formed in:
- H2O [inside] + ATP [inside] + a type I secretion system substrate [inside] => ADP [inside] + Phosphate [inside] + H+ [inside] + a type I secretion system substrate [outside] (rxn58263)